nitrate reductase (EC 1.7.7.1): catalytic mechanism

This chloroplastic, ferredoxin dependent nitrate reductase contains a siroheme with a distal cysteine ligand that also serves as a ligand of the iron sulfur ([4Fe-4S]) cluster. The physiological ferredoxin electron donor is reduced by the NADPH pool, produced via the reductive pentose phosphate cycle. The binding of ferredoxin is thought to induce large conformational changes within the enzyme, controlling the access of solvent to the active site and therefore the pKa associated with proximate, ionisable residues [PMID:7487061, PMID:14717606]. It is involved in the pathway nitrate reduction (assimilation), which is part of nitrogen metabolism.
Reference protein: Ferredoxin--nitrite reductase, chloroplastic, NIR (P05314) of Spinacia oleracea (Spinach)
Reaction: 8 hydron (CHEBI:15378) + 6 di-mu-sulfido-diiron(1+) (CHEBI:33738) + nitrite (CHEBI:16301) => 6 di-mu-sulfido-diiron(2+) (CHEBI:33737) + ammonium (CHEBI:28938) + 2 water (CHEBI:15377)

Catalytic residues:
- Cys518 (Cys486 in PDB 2akj chain A, CATH 3.30.413.10): covalently attached
- Gly519 (Gly487 in PDB 2akj chain A, CATH 3.30.413.10): steric role
- Arg255 (Arg223 in PDB 2akj chain A, CATH 3.30.413.10): activator, attractive charge-charge interaction, electrostatic stabiliser, hydrogen bond donor, proton acceptor, proton donor
- Lys256 (Lys224 in PDB 2akj chain A, CATH 3.30.413.10): activator, attractive charge-charge interaction, electrostatic stabiliser, hydrogen bond donor, proton acceptor, proton donor
- Arg141 (Arg109 in PDB 2akj chain A, CATH 3.90.480.20): activator, attractive charge-charge interaction, electrostatic stabiliser, hydrogen bond donor, proton acceptor, proton donor
- Gly513 (Gly481 in PDB 2akj chain A, CATH 3.30.413.10): steric role

Mechanism proposal 1 (rating 3 of 3): Nitrite substitutes water at the heme proximal coordination site. Ferredoxin donates one electron to the siroheme centre, via the iron-sulfur cluster, which is then shuttled to the nitrite ligand. A second Ferredoxin donates one electron to the siroheme centre which is again shuttled to the nitrite, followed by either deprotonation of a proximate basic residue or protonation by a solvent molecule. The reduced nitrate eliminates water. The iron centre donates a single electron to the nitric oxide radical, initiating protonation at the nitrogen. The active site residues are reprotonated for the next round of reduction. Another molecule of reduced ferredoxin donates a single electron through the cluster and heme cofactors to the nitrogen-oxygen ligand. Another molecule of reduced ferredoxin donates a single electron through the cluster and heme cofactors, this time to the radical nitrogen-oxygen ligand, forming hydroxylamine. The active site residues are reprotonated for the next round of reduction. Reduced ferredoxin donates a single electron through the cluster and heme cofactors initiating the elimination of water. Reduced ferredoxin donates a single electron through the cluster and heme cofactors to the axial nitrogen ligand, initiating protonation to form ammonia. The ammonia ligand is protonated and substituted by a water molecule. The ionisable residues surrounding the active site are reprotonated in the absence of ferredoxin binding.
Step 1. Nitrite substitutes water at the heme proximal coordination site.
Step 2. Ferredoxin donates one electron to the siroheme centre, via the iron-sulfur cluster, which is then shuttled to the nitrite ligand.
Step 3. A second Ferredoxin donates one electron to the siroheme centre which is again shuttled to the nitrite, followed by either deprotonation of a proximate basic residue or protonation by a solvent molecule.
Step 4. The reduced nitrate eliminates water. It is unclear whether residues or solvent molecules act as proton donors in this reaction. Conservation of Arg109, Arg223 and Lys224, and their close proximity to both the active site and a solvent channel suggests that these residues may be involved in providing protons for the reaction. Equally though, solvent molecules from the channel could act as proton donors [PMID:14717606]. EPR and kinetic studies have suggested the complex of ferrous iron and nitric oxide radical is formed after water has been lost [PMID:19226104].
Step 5. The iron centre donates a single electron to the nitric oxide radical, initiating protonation at the nitrogen.
Step 6. The active site residues are reprotonated for the next round of reduction. Crystallographic and circular diachrosim studies have shown the binding or lack of binding of ferredoxin to control solvent access to the active site [PMID:14717606]. It is postulated that when ferredoxon is not bound, the solvent channel opens, increasing the pKa of ionisable residues and reprotonating those thought to act as bases throughout the reaction.
Step 7. Another molecule of reduced ferredoxin donates a single electron through the cluster and heme cofactors to the nitrogen-oxygen ligand.
Step 8. Another molecule of reduced ferredoxin donates a single electron through the cluster and heme cofactors, this time to the radical nitrogen-oxygen ligand, forming hydroxylamine. While very little information is known about the reaction intermediates of nitrate reductase, kinetic studies have shown the presence of hydroxylamine, the intermediate formed in this step, to drive the reduction of ascorbate (a non-physiological reduction equivalent to ferredoxin), change the spectroscopic properties of the complex, and form ammonia suggesting it is a reaction intermediate [PMID:20039132].
Step 9. The active site residues are reprotonated for the next round of reduction
Step 10. Reduced ferredoxin donates a single electron through the cluster and heme cofactors initiating the elimination of water.
Step 11. Reduced ferredoxin donates a single electron through the cluster and heme cofactors to the axial nitrogen ligand, initiating protonation to form ammonia.
Step 12. The ammonia ligand is protonated and substituted by a water molecule. The departing ammonia could abstract a proton from either a solvent molecule located in the solvent channel, or from a protonated residue within the active site.
Step 13. The ionisable residues surrounding the active site are reprotonated in the absence of ferredoxin binding. As inferred from structural and spectroscopic studies, the ionisable residues proxmiate to the active site and solvent channel are reprotonated for the next round of catalysis [PMID:19226104].
Chemical components: elimination (not covered by the Ingold mechanisms), native state of cofactor regenerated, inferred reaction step, overall product formed, native state of enzyme regenerated, coordination, decoordination from a metal ion, electron transfer, substitution (not covered by the Ingold mechanisms), cofactor used, electron relay, coordination to a metal ion, overall reactant used, intermediate formation, proton transfer
References: Expression of Spinach Nitrite Reductase inEscherichia coli:Site-Directed Mutagenesis of Predicted Active Site Amino Acids (PMID:7487061); Structure of Spinach Nitrite Reductase: Implications for Multi-electron Reactions by the Iron−Sulfur:Siroheme Cofactor†,‡ (PMID:16331965); Enzymatic properties of the ferredoxin-dependent nitrite reductase from Chlamydomonas reinhardtii. Evidence for hydroxylamine as a late intermediate in ammonia production (PMID:20039132); Mechanism of Spinach Chloroplast Ferredoxin-Dependent Nitrite Reductase: Spectroscopic Evidence for Intermediate States† (PMID:14717606); New Insights into the Catalytic Cycle of Plant Nitrite Reductase. Electron Transfer Kinetics and Charge Storage† (PMID:19226104)
